ARAF: pathway-derived functional interactions
Reactome functional interaction network. Organism: Homo sapiens.

ARAF acts on [catalysis, inhibition, shared input] KSR1, MARK3.
ARAF acts on [catalysis] MAP2K4.
ARAF acts on and is acted on by [catalysis, same complex, shared input] BRAF, HRAS, KRAS, MAP2K1, MAP2K2, NRAS, YWHAB.
ARAF acts on and is acted on by [catalysis, shared input] MAPK1, MAPK3, RAF1.
ARAF is acted on by [activation] MAP3K11.
ARAF is acted on by [catalysis] MRAS, PPP1CB, PPP1CC, RRAS, SHOC2.
ARAF is functionally linked, without direction, to [same complex, shared input] PAQR3.
ARAF is inhibited by (-) [inhibition] BRAP.